BioModels BIOMD0000000586: Karapetyan2016 - Genetic oscillatory network - Activator Titration Circuit (ATC)

Organism: Saccharomyces cerevisiae
Publication: PMID 26764732
Annotated as: GO:0010468

Karapetyan2016 - Genetic oscillatory network - Activator Titration Circuit (ATC)
This model is described in the article:
Role of DNA binding sites and slow unbinding kinetics in titration-based oscillators.
Karapetyan S, Buchler NE.
Phys Rev E Stat Nonlin Soft Matter Phys 2015 Dec; 92(6-1): 062712
Abstract:
Genetic oscillators, such as circadian clocks, are constantly perturbed by molecular noise arising from the small number of molecules involved in gene regulation. One of the strongest sources of stochasticity is the binary noise that arises from the binding of a regulatory protein to a promoter in the chromosomal DNA. In this study, we focus on two minimal oscillators based on activator titration and repressor titration to understand the key parameters that are important for oscillations and for overcoming binary noise. We show that the rate of unbinding from the DNA, despite traditionally being considered a fast parameter, needs to be slow to broaden the space of oscillatory solutions. The addition of multiple, independent DNA binding sites further expands the oscillatory parameter space for the repressor-titration oscillator and lengthens the period of both oscillators. This effect is a combination of increased effective delay of the unbinding kinetics due to multiple binding sites and increased promoter ultrasensitivity that is specific for repression. We then use stochastic simulation to show that multiple binding sites increase the coherence of oscillations by mitigating the binary noise. Slow values of DNA unbinding rate are also effective in alleviating molecular noise due to the increased distance from the bifurcation point. Our work demonstrates how the number of DNA binding sites and slow unbinding kinetics, which are often omitted in biophysical models of gene circuits, can have a significant impact on the temporal and stochastic dynamics of genetic oscillators.

Compartments: yeast (size 1) GO:0005623

Species
- G0: initial 1
- G1: initial 0
- rA: initial 0
- I: initial 0
- rI: initial 0
- A: initial 0
- AI: initial 0
- A2: initial 0; InterPro IPR004827
- G2: initial 0
- G3: initial 0

Reactions
1. G1 -> G0 + A2: G1 => G0 + A2
   modifier: G1
   rate = yeast * t_10 * G1
2. G0 + A2 -> G1: G0 + A2 => G1
   modifiers: G0, A2
   rate = yeast * a_01 * G0 * A2
3. G -> G + rI: G0 => G0 + rI
   modifier: G0
   rate = yeast * rho_f * G0
4. G1 -> G1 + rI: G1 => G1 + rI
   modifier: G1
   rate = yeast * rho_b * G1
5. rA -> : rA => (nothing)
   modifier: rA
   rate = yeast * delta_m * rA
6.  -> rA: (nothing) => rA
   rate = yeast * Constant_flux__irreversible(rho_0)
7. rI -> : rI => (nothing)
   modifier: rI
   rate = yeast * delta_m * rI
8. rA -> rA + A: rA => rA + A
   modifier: rA
   rate = yeast * beta * rA
9. I -> : I => (nothing)
   modifier: I
   rate = yeast * delta_p * I
10. rI -> rI + I: rI => rI + I
   modifier: rI
   rate = yeast * beta * rI
11. A -> : A => (nothing)
   modifier: A
   rate = yeast * delta_p * A
12. A + I -> AI: A + I => AI
   modifiers: A, I
   rate = yeast * gamma * A * I
13. 2 * A -> A2: 2 A => A2
   modifier: A
   rate = yeast * gamma * A^2
14. A2 -> 2 * A: A2 => 2 A
   modifier: A2
   rate = yeast * epsilon_1 * A2
15. AI -> A + I: AI => A + I
   modifier: AI
   rate = yeast * epsilon * AI
16. AI -> : AI => (nothing)
   modifier: AI
   rate = yeast * delta_p * AI
17. A2 -> : A2 => (nothing)
   modifier: A2
   rate = yeast * delta_p * A2
18. G1 + A2 -> G2: G1 + A2 => G2
   modifiers: G1, A2
   rate = yeast * a_12 * G1 * A2
19. G2 -> G1 + A2: G2 => G1 + A2
   modifier: G2
   rate = yeast * t_21 * G2
20. G2 -> G2 + rI: G2 => G2 + rI
   modifier: G2
   rate = yeast * rho_b * G2
21. G2 + A2 -> G3: G2 + A2 => G3
   modifiers: G2, A2
   rate = yeast * a_23 * G2 * A2
22. G3 -> G2 + A2: G3 => G2 + A2
   modifier: G3
   rate = yeast * t_32 * G3
23. G3 -> G3 + rI: G3 => G3 + rI
   modifier: G3
   rate = yeast * rho_b * G3

Rules and equations
- Alpha = ModelValue_0 / (24 * 3.344)
- rho_b = ModelValue_2 * ModelValue_18
- rho_0 = sqrt(ModelValue_3 * ModelValue_2)
- a_01 = {3 * ModelValue_1 if ModelValue_17 = 1; otherwise ModelValue_1}
- a_12 = {2 * ModelValue_1 if ModelValue_17 = 1; otherwise 0}
- a_23 = {1 * ModelValue_1 if ModelValue_17 = 1; otherwise 0}
- t_10 = ModelValue_0
- t_21 = {2 * ModelValue_0 if ModelValue_17 = 1; otherwise 0}
- t_32 = {3 * ModelValue_0 if ModelValue_17 = 1; otherwise 0}

Functions
- Constant_flux__irreversible(v) = v

Parameters
Theta = 0.02; rho_f = 0.1781; beta = 14.109; delta_m = 0.0186; delta_p = 0.0077; gamma = 0.025; epsilon = 0.024; epsilon_1 = 6; _3sites (3sites) = 0; f = 30; ModelValue_17 (Initial for 3sites) = 0; ModelValue_1 (Initial for Alpha) = 0.000249203
ModelValue_0 (Initial for Theta) = 0.02; ModelValue_18 (Initial for f) = 30; ModelValue_3 (Initial for rho_b) = 5.343; ModelValue_2 (Initial for rho_f) = 0.1781

Initial assignments
- ModelValue_17 = _3sites
- ModelValue_1 = Alpha
- ModelValue_0 = Theta
- ModelValue_18 = f
- ModelValue_3 = rho_b
- ModelValue_2 = rho_f